Text mining of the figure suggests these Homo sapiens genes: TLR4, IL16, ATG7, GSDMD

Caption: The red arrow shows the classical pathway of LPS-mediated activation of TLR4 that further leads to pyroptosis and releases of IL-1β and IL-18. The green arrow shows the noncanonical pathway through which LPS directly activates caspase-4/5/11 without TLR4. The blue arrow shows the negative feedback of pyroptosis on autophagy wherein caspase-1-mediated activation of caspase-3 leads to enhanced autophagy and inactivation of GSDMD. The brown arrow shows RAPA-mediated deactivation of the inhibitory effect of mTOR on Atg7 that causes Atg7 to activate caspase-3. We surmise that RAPA is also more destructive to GSDMD and inhibits pyroptosis.
Paper: Rapamycin Inhibited Pyroptosis and Reduced the Release of IL-1β and IL-18 in the Septic Response. Luo Zhuo, et al. Biomed Res Int. 2020;2020:5960375. PMC7436330, F1
Pathway figure: Red arrow shows the classical pathway of LPS-mediated activation of TLR4 that further leads to pyroptosis and releases of IL-1B and IL-18
